Pcdhb9
Organism: Mus musculus

Receptors in cell-cell communication lists:
- Pcdhb9: listed by CellChatDB v2, ConnectomeDB2025; PCDH signalling; cell-cell contact; PMID 35253643, 32694982, 25171406